Left side:
- 2-methylacrylamide [methacrylamide]: CHEBI:51759; formula C4H7NO, charge 0; SMILES C=C(C)C(N)=O
- H2O [water]: CHEBI:15377; formula H2O, charge 0; SMILES O
Right side:
- 2-methylprop-2-enoate [methacrylate]: CHEBI:25218; formula C4H5O2, charge -1; SMILES C=C(C)C(=O)[O-]
- NH4(+) [ammonium]: CHEBI:28938; formula H4N, charge 1; SMILES [NH4+]
Status: approved, chemically balanced.

Literature: PMID:11453462

These participants make up RHEA:87055: 2-methylacrylamide + H2O = 2-methylprop-2-enoate + NH4(+)
Specific form of: a monocarboxylic acid amide + H2O = a monocarboxylate + NH4(+) (RHEA:12020)
